Pathway: pentose phosphate pathway
Organism: Pectobacterium carotovorum subsp. carotovorum (strain PC1)

Class: Carbohydrate degradation

Sub-pathway: D-ribose 5-phosphate from D-ribulose 5-phosphate (non-oxidative stage)
Step 1 of 1: Ribose-5-phosphate isomerase A, gene rpiA (PC1_3683), UniProt C6DF34, EC 5.3.1.6
  aldehydo-D-ribose 5-phosphate = D-ribulose 5-phosphate [RHEA:14657]
  Evidence for the pathway: by sequence model

Sub-pathway: D-ribulose 5-phosphate from D-glucose 6-phosphate (oxidative stage)
Step 2 of 3: 6-phosphogluconolactonase, gene pgl (PC1_1280), UniProt C6DCH7, EC 3.1.1.31
  6-phospho-D-glucono-1,5-lactone + H2O = 6-phospho-D-gluconate + H(+) [RHEA:12556]
  Function: Catalyzes the hydrolysis of 6-phosphogluconolactone to 6-phosphogluconate.
  Evidence for the pathway: by sequence model
